Effects of anesthetics targeting GABAARs on different neuronal populations
From neurotoxicity to neuroprotection: Rethinking GABAAR-targeting anesthetics. Yubao Li, et al. Cell Biol Toxicol. 2025 Jun 14;41(1). PMC12167312, F2

The effects of anesthetics targeting GABAARs on different neuronal populations. Anesthetic agents activate microglia, triggering the release of pro-inflammatory cytokines and M1 markers, which in turn exacerbate neuroinflammation. These drugs induce massive apoptosis in oligodendrocytes, leading to neuronal demyelination. Notably, iron and folate have been shown to mitigate this demyelination process. Furthermore, anesthetics interfere with astrocyte function via the ERK pathway, disrupting BDNF metabolism and ultimately leading to neuronal apoptosis. This cascade of events underscores the harmful effects of anesthetics on neurodevelopment, particularly in the context of inflammation-induced apoptosis in both neurons and glial cells

Text mining of the figure suggests these Homo sapiens genes: TNF, PEA15, BDNF
